# Akt1

Organism: Mus musculus
Source: iPTMnet
Note: the organism is that of the substrates

Substrates (phosphorylation sites) (5):
- Foxo4 (forkhead box O4): S197 (SIGNOR); S262 (SIGNOR); PMID 10217147
- Ptpn1 (protein tyrosine phosphatase, non-receptor type 1): S50 (SIGNOR); PMID 11579209
- Sh2b2 (SH2B adaptor protein 2): S588 (SIGNOR); PMID 16141217
- Sox2 (SRY (sex determining region Y)-box 2): T118 (RLIMS-P); PMID 25042802
- Tsc2 (TSC complex subunit 2): S939 (SIGNOR); T1465 (SIGNOR); PMID 12150915
